# Protein biosynthesis
Organism: Homo sapiens
Source: UniProt keyword, keyword

Members (131):
1. AARS1, AARS2, AARSD1, ABTB1, AIMP1, AIMP2, CARS1, CARS2, DARS1, DARS2, DENR, DHX29, EARS2, EEF1A1, EEF1A1P5, EEF1A2, EEF1B2, EEF1D, EEF1DP3, EEF1E1, EEF1G, EEF2, EEFSEC, EFL1, EIF1, EIF1AX, EIF1AY, EIF1B, EIF2A, EIF2B1, EIF2B2, EIF2B3, EIF2B4, EIF2B5, EIF2D, EIF2S1, EIF2S2, EIF2S3, EIF2S3B, EIF3A, EIF3B, EIF3C, EIF3CL, EIF3D, EIF3E, EIF3F, EIF3G, EIF3H, EIF3I, EIF3J
2. EIF3K, EIF3L, EIF3M, EIF4A1, EIF4A2, EIF4B, EIF4E, EIF4E1B, EIF4E2, EIF4E3, EIF4G1, EIF4G2, EIF4G3, EIF4H, EIF5, EIF5A, EIF5A2, EIF5AL1, EIF5B, EIF6, EPRS1, ETF1, FARS2, FARSA, FARSB, GARS1, GATB, GATC, GEMIN5, GFM1, GFM2, GSPT1, GSPT2, GUF1, HARS1, HARS2, HBS1L, IARS1, IARS2, KARS1, LARP1, LARP4, LARS1, LARS2, MARS1, MARS2, MCTS1, MRPL58, MRRF, MTFMT
3. MTIF2, MTIF3, MTRF1, MTRF1L, MTRFR, NARS1, NARS2, PARS2, PDF, PSTK, QARS1, QRSL1, RARS1, RARS2, RMND1, SARS1, SARS2, SECISBP2, SEPSECS, TARS1, TARS2, TARS3, TRNAU1AP, TSFM, TUFM, VARS1, VARS2, WARS1, WARS2, YARS1, YARS2